One subsystem of OptFlux repository model iOD907, a genome-scale metabolic model of Kluyveromyces lactis NRRL Y-1140: 760 reactions and 262 genes (part 8 of 8).

- C00162_Fatty acid_CHO2R [cytoplasmic] + C00002 ATP [cytoplasmic] + C00001 H2O [cytoplasmic] → C00162_Fatty acid_CHO2R [extracellular] + C00009 Orthophosphate [cytoplasmic] + C00008 ADP [cytoplasmic]. T02790 3508 0 0 0 0 C7 (1.0Fattyacid(CYTO)+1.0ATP(CYTO)+1.0H2O(CYTO)=>1.0Fattyacid(EXTR)+1.0Orthophosphate(CYTO)+1.0ADP(CYTO)), encoded by DNF3_KLULA_DRS2_KLLA0E01651g or DRS2_KLULA_KLLA0A04015g or NEO1_KLULA_ALA2_KLLA0C08393g or SPF1_KLULA_KLLA0E22265g or YPK9_KLULA_KLLA0B08217g.
- C00670 sn-glycero-3-Phosphocholine [cytoplasmic] + C00002 ATP [cytoplasmic] + C00001 H2O [cytoplasmic] → C00670 sn-glycero-3-Phosphocholine [extracellular] + C00009 Orthophosphate [cytoplasmic] + C00008 ADP [cytoplasmic]. T02577 465 0 0 0 0 C7 (1.0sn-glycero-3-Phosphocholine(CYTO)+1.0ATP(CYTO)+1.0H2O(CYTO)=>1.0sn-glycero-3-Phosphocholine(EXTR)+1.0Orthophosphate(CYTO)+1.0ADP(CYTO)), encoded by SPF1_KLULA_KLLA0E22265g or YPK9_KLULA_KLLA0B08217g.
- C03793 N6,N6,N6-Trimethyl-L-lysine [cytoplasmic] + C00002 ATP [cytoplasmic] + C00001 H2O [cytoplasmic] → C03793 N6,N6,N6-Trimethyl-L-lysine [extracellular] + C00009 Orthophosphate [cytoplasmic] + C00008 ADP [cytoplasmic]. T02577 416 0 0 0 0 C7 (1.0N6,N6,N6-Trimethyl-L-lysine(CYTO)+1.0ATP(CYTO)+1.0H2O(CYTO)=>1.0N6,N6,N6-Trimethyl-L-lysine(EXTR)+1.0Orthophosphate(CYTO)+1.0ADP(CYTO)), encoded by SPF1_KLULA_KLLA0E22265g or YPK9_KLULA_KLLA0B08217g.
- C00002 ATP [cytoplasmic] + C00001 H2O [cytoplasmic] + C02571 O-Acetylcarnitine [cytoplasmic] → C00009 Orthophosphate [cytoplasmic] + C00008 ADP [cytoplasmic] + C02571 O-Acetylcarnitine [extracellular]. T02577 317 0 0 0 0 C7 (1.0ATP(CYTO)+1.0H2O(CYTO)+1.0O-Acetylcarnitine(CYTO)=>1.0Orthophosphate(CYTO)+1.0ADP(CYTO)+1.0O-Acetylcarnitine(EXTR)), encoded by SPF1_KLULA_KLLA0E22265g or YPK9_KLULA_KLLA0B08217g.
- C02571 O-Acetylcarnitine [cytoplasmic] ⇌ C02571 O-Acetylcarnitine [extracellular]. T00016 2693 C9 (1.0O-Acetylcarnitine(CYTO)<=>1.0O-Acetylcarnitine(EXTR)), encoded by GRP78_KLLA0D09559g or KLLA0E24157g.
- C04294 5-(2-Hydroxyethyl)-4-methylthiazole [cytoplasmic] + C00002 ATP [cytoplasmic] + C00001 H2O [cytoplasmic] → C04294 5-(2-Hydroxyethyl)-4-methylthiazole [extracellular] + C00009 Orthophosphate [cytoplasmic] + C00008 ADP [cytoplasmic]. T02631 524 0 0 0 0 C7 (1.05-(2-Hydroxyethyl)-4-methylthiazole(CYTO)+1.0ATP(CYTO)+1.0H2O(CYTO)=>1.05-(2-Hydroxyethyl)-4-methylthiazole(EXTR)+1.0Orthophosphate(CYTO)+1.0ADP(CYTO)), encoded by KLLA0D03476g or KLLA0D04059g or KLLA0F21692g or MDL2_KLULA_KLLA0D00748g or STE6_KLULA_KLLA0B14256g or YBT1_KLULA_KLLA0E00529g or YCF1_KLULA_KLLA0F20075g.
- C04327 4-Methyl-5-(2-phosphoethyl)-thiazole [cytoplasmic] + C00002 ATP [cytoplasmic] + C00001 H2O [cytoplasmic] → C04327 4-Methyl-5-(2-phosphoethyl)-thiazole [extracellular] + C00009 Orthophosphate [cytoplasmic] + C00008 ADP [cytoplasmic]. T02631 523 0 0 0 0 C7 (1.04-Methyl-5-(2-phosphoethyl)-thiazole(CYTO)+1.0ATP(CYTO)+1.0H2O(CYTO)=>1.04-Methyl-5-(2-phosphoethyl)-thiazole(EXTR)+1.0Orthophosphate(CYTO)+1.0ADP(CYTO)), encoded by KLLA0D03476g or KLLA0D04059g or KLLA0F21692g or MDL2_KLULA_KLLA0D00748g or STE6_KLULA_KLLA0B14256g or YBT1_KLULA_KLLA0E00529g or YCF1_KLULA_KLLA0F20075g.
- C05443_Vitamin D3_C27H44O [cytoplasmic] + C00002 ATP [cytoplasmic] + C00001 H2O [cytoplasmic] → C05443_Vitamin D3_C27H44O [extracellular] + C00009 Orthophosphate [cytoplasmic] + C00008 ADP [cytoplasmic]. T02790 2912 0 0 0 0 C7 (1.0VitaminD3(CYTO)+1.0ATP(CYTO)+1.0H2O(CYTO)=>1.0VitaminD3(EXTR)+1.0Orthophosphate(CYTO)+1.0ADP(CYTO)), encoded by DNF3_KLULA_DRS2_KLLA0E01651g or DRS2_KLULA_KLLA0A04015g or NEO1_KLULA_ALA2_KLLA0C08393g or SPF1_KLULA_KLLA0E22265g or YPK9_KLULA_KLLA0B08217g.
- C00353_Geranylgeranyl diphosphate_C20H36O7P2 [cytoplasmic] + C00002 ATP [cytoplasmic] + C00001 H2O [cytoplasmic] → C00353_Geranylgeranyl diphosphate_C20H36O7P2 [extracellular] + C00009 Orthophosphate [cytoplasmic] + C00008 ADP [cytoplasmic]. T02790 2903 0 0 0 0 C7 (1.0Geranylgeranyldiphosphate(CYTO)+1.0ATP(CYTO)+1.0H2O(CYTO)=>1.0Geranylgeranyldiphosphate(EXTR)+1.0Orthophosphate(CYTO)+1.0ADP(CYTO)), encoded by DNF3_KLULA_DRS2_KLLA0E01651g or DRS2_KLULA_KLLA0A04015g or NEO1_KLULA_ALA2_KLLA0C08393g or SPF1_KLULA_KLLA0E22265g or YPK9_KLULA_KLLA0B08217g.
- C02960_Ceramide 1-phosphate_C19H37NO6PR [cytoplasmic] + C00002 ATP [cytoplasmic] + C00001 H2O [cytoplasmic] → C02960_Ceramide 1-phosphate_C19H37NO6PR [extracellular] + C00009 Orthophosphate [cytoplasmic] + C00008 ADP [cytoplasmic]. T02790 2887 0 0 0 0 C7 (1.0Ceramide1-phosphate(CYTO)+1.0ATP(CYTO)+1.0H2O(CYTO)=>1.0Ceramide1-phosphate(EXTR)+1.0Orthophosphate(CYTO)+1.0ADP(CYTO)), encoded by DNF3_KLULA_DRS2_KLLA0E01651g or DRS2_KLULA_KLLA0A04015g or NEO1_KLULA_ALA2_KLLA0C08393g or SPF1_KLULA_KLLA0E22265g or YPK9_KLULA_KLLA0B08217g.
- C00378 Thiamine [cytoplasmic] + C00002 ATP [cytoplasmic] + C00001 H2O [cytoplasmic] → C00378 Thiamine [extracellular] + C00009 Orthophosphate [cytoplasmic] + C00008 ADP [cytoplasmic]. T02631 462 0 0 0 0 C7 (1.0Thiamine(CYTO)+1.0ATP(CYTO)+1.0H2O(CYTO)=>1.0Thiamine(EXTR)+1.0Orthophosphate(CYTO)+1.0ADP(CYTO)), encoded by KLLA0D03476g or KLLA0D04059g or KLLA0F21692g or MDL2_KLULA_KLLA0D00748g or STE6_KLULA_KLLA0B14256g or YBT1_KLULA_KLLA0E00529g or YCF1_KLULA_KLLA0F20075g.
- C05973 2-Acyl-sn-glycero-3-phosphoethanolamine [cytoplasmic] + C00002 ATP [cytoplasmic] + C00001 H2O [cytoplasmic] → C05973 2-Acyl-sn-glycero-3-phosphoethanolamine [extracellular] + C00009 Orthophosphate [cytoplasmic] + C00008 ADP [cytoplasmic]. T02790 301 0 0 0 0 C7 (1.02-Acyl-sn-glycero-3-phosphoethanolamine(CYTO)+1.0ATP(CYTO)+1.0H2O(CYTO)=>1.02-Acyl-sn-glycero-3-phosphoethanolamine(EXTR)+1.0Orthophosphate(CYTO)+1.0ADP(CYTO)), encoded by DNF3_KLULA_DRS2_KLLA0E01651g or DRS2_KLULA_KLLA0A04015g or NEO1_KLULA_ALA2_KLLA0C08393g or SPF1_KLULA_KLLA0E22265g or YPK9_KLULA_KLLA0B08217g.
- C04666_D-erythro-1-(Imidazol-4-yl)glycerol 3-phosphate_C6H11N2O6P [cytoplasmic] + C00002 ATP [cytoplasmic] + C00001 H2O [cytoplasmic] → C04666_D-erythro-1-(Imidazol-4-yl)glycerol 3-phosphate_C6H11N2O6P [extracellular] + C00009 Orthophosphate [cytoplasmic] + C00008 ADP [cytoplasmic]. T02631 463 0 0 0 0 C7 (1.0D-erythro-1-(Imidazol-4-yl)glycerol3-phosphate(CYTO)+1.0ATP(CYTO)+1.0H2O(CYTO)=>1.0D-erythro-1-(Imidazol-4-yl)glycerol3-phosphate(EXTR)+1.0Orthophosphate(CYTO)+1.0ADP(CYTO)), encoded by KLLA0D03476g or KLLA0D04059g or KLLA0F21692g or MDL2_KLULA_KLLA0D00748g or STE6_KLULA_KLLA0B14256g or YBT1_KLULA_KLLA0E00529g or YCF1_KLULA_KLLA0F20075g.
- C01267_3-(Imidazol-4-yl)-2-oxopropyl phosphate_C6H9N2O5P [cytoplasmic] + C00002 ATP [cytoplasmic] + C00001 H2O [cytoplasmic] → C01267_3-(Imidazol-4-yl)-2-oxopropyl phosphate_C6H9N2O5P [extracellular] + C00009 Orthophosphate [cytoplasmic] + C00008 ADP [cytoplasmic]. T02631 468 0 0 0 0 C7 (1.03-(Imidazol-4-yl)-2-oxopropylphosphate(CYTO)+1.0ATP(CYTO)+1.0H2O(CYTO)=>1.03-(Imidazol-4-yl)-2-oxopropylphosphate(EXTR)+1.0Orthophosphate(CYTO)+1.0ADP(CYTO)), encoded by KLLA0D03476g or KLLA0D04059g or KLLA0F21692g or MDL2_KLULA_KLLA0D00748g or STE6_KLULA_KLLA0B14256g or YBT1_KLULA_KLLA0E00529g or YCF1_KLULA_KLLA0F20075g.
- C00422 Triacylglycerol [cytoplasmic] + C00002 ATP [cytoplasmic] + C00001 H2O [cytoplasmic] → C00422 Triacylglycerol [extracellular] + C00009 Orthophosphate [cytoplasmic] + C00008 ADP [cytoplasmic]. T02790 2057 0 0 0 0 C7 (1.0Triacylglycerol(CYTO)+1.0ATP(CYTO)+1.0H2O(CYTO)=>1.0Triacylglycerol(EXTR)+1.0Orthophosphate(CYTO)+1.0ADP(CYTO)), encoded by DNF3_KLULA_DRS2_KLLA0E01651g or DRS2_KLULA_KLLA0A04015g or NEO1_KLULA_ALA2_KLLA0C08393g or SPF1_KLULA_KLLA0E22265g or YPK9_KLULA_KLLA0B08217g.
- C05828_Methylimidazoleacetic acid_C6H8N2O2 [cytoplasmic] + C00002 ATP [cytoplasmic] + C00001 H2O [cytoplasmic] → C05828_Methylimidazoleacetic acid_C6H8N2O2 [extracellular] + C00009 Orthophosphate [cytoplasmic] + C00008 ADP [cytoplasmic]. T02631 563 0 0 0 0 C7 (1.0Methylimidazoleaceticacid(CYTO)+1.0ATP(CYTO)+1.0H2O(CYTO)=>1.0Methylimidazoleaceticacid(EXTR)+1.0Orthophosphate(CYTO)+1.0ADP(CYTO)), encoded by KLLA0D03476g or KLLA0D04059g or KLLA0D04554g or KLLA0F21692g or MDL2_KLULA_KLLA0D00748g or STE6_KLULA_KLLA0B14256g or YBT1_KLULA_KLLA0E00529g or YCF1_KLULA_KLLA0F20075g.
- C05828_Methylimidazoleacetic acid_C6H8N2O2 [extracellular] + C00002 ATP [cytoplasmic] + C00001 H2O [cytoplasmic] → C05828_Methylimidazoleacetic acid_C6H8N2O2 [cytoplasmic] + C00009 Orthophosphate [cytoplasmic] + C00008 ADP [cytoplasmic]. T02699 0 0 601 0 0 C7 (1.0Methylimidazoleaceticacid(EXTR)+1.0ATP(CYTO)+1.0H2O(CYTO)=>1.0Methylimidazoleaceticacid(CYTO)+1.0Orthophosphate(CYTO)+1.0ADP(CYTO)), encoded by KLLA0D03476g.
- C00002 ATP [cytoplasmic] + C00001 H2O [cytoplasmic] + C05762 3-Oxohexadecanoyl-[acp] [extracellular] → C00009 Orthophosphate [cytoplasmic] + C00008 ADP [cytoplasmic] + C05762 3-Oxohexadecanoyl-[acp] [cytoplasmic]. T02958 0 0 77 0 0 C7 (1.0ATP(CYTO)+1.0H2O(CYTO)+1.03-Oxohexadecanoyl-[acp](EXTR)=>1.0Orthophosphate(CYTO)+1.0ADP(CYTO)+1.03-Oxohexadecanoyl-[acp](CYTO)), encoded by HRD1_KLULA_KLLA0C05874g or KLLA0B01650g or KLLA0C16665g or KLLA0E23277g.
- C05762 3-Oxohexadecanoyl-[acp] [cytoplasmic] ⇌ C05762 3-Oxohexadecanoyl-[acp] [extracellular]. T00131 77 C7 (1.03-Oxohexadecanoyl-[acp](CYTO)<=>1.03-Oxohexadecanoyl-[acp](EXTR)), encoded by KLLA0B01760g or KLLA0D15939g or KLLA0D16280g or KLLA0F15642g.
- C00002 ATP [extracellular] + C00001 H2O [extracellular] + C05762 3-Oxohexadecanoyl-[acp] [extracellular] → C00009 Orthophosphate [extracellular] + C00008 ADP [extracellular] + C05762 3-Oxohexadecanoyl-[acp] [cytoplasmic]. T02494 0 0 77 0 0 C9 (1.0ATP(EXTR)+1.0H2O(EXTR)+1.03-Oxohexadecanoyl-[acp](EXTR)=>1.0Orthophosphate(EXTR)+1.0ADP(EXTR)+1.03-Oxohexadecanoyl-[acp](CYTO)), encoded by ATP18_KLULA_KLLA0B04400g or KLLA0A05841g or KLLA0B03091g or KLLA0B05786g or KLLA0B11187g or KLLA0C09823g or KLLA0C11957g or KLLA0C15587g or KLLA0D08536g or KLLA0E01145g or KLLA0E02025g or KLLA0E11705g or KLLA0E19823g or KLLA0E24553g or KLLA0F02057g or KLLA0F26829g or SDH4_KLULA_KLLA0D18117g or TIM18_KLULA_KLLA0F25080g.
- C05762 3-Oxohexadecanoyl-[acp] [cytoplasmic] → C05762 3-Oxohexadecanoyl-[acp] [extracellular]. T02059 77 C7 (1.03-Oxohexadecanoyl-[acp](CYTO)=>1.03-Oxohexadecanoyl-[acp](EXTR)), encoded by KLLA0E00925g.
- C00002 ATP [cytoplasmic] + C00001 H2O [cytoplasmic] + C05762 3-Oxohexadecanoyl-[acp] [cytoplasmic] → C00009 Orthophosphate [cytoplasmic] + C00008 ADP [cytoplasmic] + C05762 3-Oxohexadecanoyl-[acp] [extracellular]. T02494 0 0 77 0 0 C7 (1.0ATP(CYTO)+1.0H2O(CYTO)+1.03-Oxohexadecanoyl-[acp](CYTO)=>1.0Orthophosphate(CYTO)+1.0ADP(CYTO)+1.03-Oxohexadecanoyl-[acp](EXTR)), encoded by ATP18_KLULA_KLLA0B04400g or COX7_KLULA_KLLA0B08712g or KLLA0A05841g or KLLA0B03091g or KLLA0B05786g or KLLA0B11187g or KLLA0C09823g or KLLA0C11957g or KLLA0C15587g or KLLA0D08536g or KLLA0E01145g or KLLA0E02025g or KLLA0E11705g or KLLA0E19823g or KLLA0E24553g or KLLA0F02057g or KLLA0F26829g or SDH4_KLULA_KLLA0D18117g or TIM18_KLULA_KLLA0F25080g.
- C04911 D-Galactosyl-N-acetyl-D-galactosaminyl-(N-acetylneuraminyl)-D-galactosyl-D-glucosylceramide [cytoplasmic] + C00002 ATP [cytoplasmic] + C00001 H2O [cytoplasmic] → C04911 D-Galactosyl-N-acetyl-D-galactosaminyl-(N-acetylneuraminyl)-D-galactosyl-D-glucosylceramide [extracellular] + C00009 Orthophosphate [cytoplasmic] + C00008 ADP [cytoplasmic]. T02790 2247 0 0 0 0 C7 (1.0D-Galactosyl-N-acetyl-D-galactosaminyl-(N-acetylneuraminyl)-D-galactosyl-D-glucosylceramide(CYTO)+1.0ATP(CYTO)+1.0H2O(CYTO)=>1.0D-Galactosyl-N-acetyl-D-galactosaminyl-(N-acetylneuraminyl)-D-galactosyl-D-glucosylceramide(EXTR)+1.0Orthophosphate(CYTO)+1.0ADP(CYTO)), encoded by DNF3_KLULA_DRS2_KLLA0E01651g or DRS2_KLULA_KLLA0A04015g or NEO1_KLULA_ALA2_KLLA0C08393g or SPF1_KLULA_KLLA0E22265g or YPK9_KLULA_KLLA0B08217g.
- C00002 ATP [extracellular] ⇌ C00002 ATP [cytoplasmic]. T01918 261 C9 (1.0ATP(EXTR)<=>1.0ATP(CYTO)), encoded by GRP78_KLLA0D09559g or KLLA0E15423g or KLLA0F15862g.
- C00860 L-Histidinol [cytoplasmic] + C00002 ATP [cytoplasmic] + C00001 H2O [cytoplasmic] → C00860 L-Histidinol [extracellular] + C00009 Orthophosphate [cytoplasmic] + C00008 ADP [cytoplasmic]. T02631 433 0 0 0 0 C7 (1.0L-Histidinol(CYTO)+1.0ATP(CYTO)+1.0H2O(CYTO)=>1.0L-Histidinol(EXTR)+1.0Orthophosphate(CYTO)+1.0ADP(CYTO)), encoded by KLLA0D03476g or KLLA0D04059g or KLLA0F21692g or MDL2_KLULA_KLLA0D00748g or STE6_KLULA_KLLA0B14256g or YBT1_KLULA_KLLA0E00529g or YCF1_KLULA_KLLA0F20075g.
- C00002 ATP [cytoplasmic] + C00001 H2O [cytoplasmic] + C00388 Histamine [cytoplasmic] → C00009 Orthophosphate [cytoplasmic] + C00008 ADP [cytoplasmic] + C00388 Histamine [extracellular]. T02631 429 0 0 0 0 C7 (1.0ATP(CYTO)+1.0H2O(CYTO)+1.0Histamine(CYTO)=>1.0Orthophosphate(CYTO)+1.0ADP(CYTO)+1.0Histamine(EXTR)), encoded by KLLA0D03476g or KLLA0D04059g or KLLA0F21692g or MDL2_KLULA_KLLA0D00748g or STE6_KLULA_KLLA0B14256g or YBT1_KLULA_KLLA0E00529g or YCF1_KLULA_KLLA0F20075g.
- C01724 Lanosterol [cytoplasmic] + C00002 ATP [cytoplasmic] + C00001 H2O [cytoplasmic] → C01724 Lanosterol [extracellular] + C00009 Orthophosphate [cytoplasmic] + C00008 ADP [cytoplasmic]. T02790 2221 0 0 0 0 C7 (1.0Lanosterol(CYTO)+1.0ATP(CYTO)+1.0H2O(CYTO)=>1.0Lanosterol(EXTR)+1.0Orthophosphate(CYTO)+1.0ADP(CYTO)), encoded by DNF3_KLULA_DRS2_KLLA0E01651g or DRS2_KLULA_KLLA0A04015g or NEO1_KLULA_ALA2_KLLA0C08393g or SPF1_KLULA_KLLA0E22265g or YPK9_KLULA_KLLA0B08217g.
- C00002 ATP [cytoplasmic] + C00001 H2O [cytoplasmic] + C00255 Riboflavin [extracellular] → C00009 Orthophosphate [cytoplasmic] + C00008 ADP [cytoplasmic] + C00255 Riboflavin [cytoplasmic]. T02699 0 0 749 0 0 C7 (1.0ATP(CYTO)+1.0H2O(CYTO)+1.0Riboflavin(EXTR)=>1.0Orthophosphate(CYTO)+1.0ADP(CYTO)+1.0Riboflavin(CYTO)), encoded by KLLA0D03476g.
- C00108 Anthranilate [cytoplasmic] + C00002 ATP [cytoplasmic] + C00001 H2O [cytoplasmic] → C00108 Anthranilate [extracellular] + C00009 Orthophosphate [cytoplasmic] + C00008 ADP [cytoplasmic]. T02633 103 0 0 0 0 C7 (1.0Anthranilate(CYTO)+1.0ATP(CYTO)+1.0H2O(CYTO)=>1.0Anthranilate(EXTR)+1.0Orthophosphate(CYTO)+1.0ADP(CYTO)), no gene assigned.
- C00108 Anthranilate [extracellular] ⇌ C00108 Anthranilate [cytoplasmic]. T00821 45 C7 (1.0Anthranilate(EXTR)<=>1.0Anthranilate(CYTO)), encoded by GRP78_KLLA0D09559g or KLLA0E01167g or KLLA0E15423g.
- C11455 4,4-Dimethyl-5alpha-cholesta-8,14,24-trien-3beta-ol [cytoplasmic] + C00002 ATP [cytoplasmic] + C00001 H2O [cytoplasmic] → C11455 4,4-Dimethyl-5alpha-cholesta-8,14,24-trien-3beta-ol [extracellular] + C00009 Orthophosphate [cytoplasmic] + C00008 ADP [cytoplasmic]. T02790 3595 0 0 0 0 C7 (1.04,4-Dimethyl-5alpha-cholesta-8,14,24-trien-3beta-ol(CYTO)+1.0ATP(CYTO)+1.0H2O(CYTO)=>1.04,4-Dimethyl-5alpha-cholesta-8,14,24-trien-3beta-ol(EXTR)+1.0Orthophosphate(CYTO)+1.0ADP(CYTO)), encoded by DNF3_KLULA_DRS2_KLLA0E01651g or DRS2_KLULA_KLLA0A04015g or NEO1_KLULA_ALA2_KLLA0C08393g or SPF1_KLULA_KLLA0E22265g or YPK9_KLULA_KLLA0B08217g.
- C01943 Obtusifoliol [cytoplasmic] + C00002 ATP [cytoplasmic] + C00001 H2O [cytoplasmic] → C01943 Obtusifoliol [extracellular] + C00009 Orthophosphate [cytoplasmic] + C00008 ADP [cytoplasmic]. T02790 3597 0 0 0 0 C7 (1.0Obtusifoliol(CYTO)+1.0ATP(CYTO)+1.0H2O(CYTO)=>1.0Obtusifoliol(EXTR)+1.0Orthophosphate(CYTO)+1.0ADP(CYTO)), encoded by DNF3_KLULA_DRS2_KLLA0E01651g or DRS2_KLULA_KLLA0A04015g or NEO1_KLULA_ALA2_KLLA0C08393g or SPF1_KLULA_KLLA0E22265g or YPK9_KLULA_KLLA0B08217g.
- C04525 Fecosterol [cytoplasmic] + C00002 ATP [cytoplasmic] + C00001 H2O [cytoplasmic] → C04525 Fecosterol [extracellular] + C00009 Orthophosphate [cytoplasmic] + C00008 ADP [cytoplasmic]. T02790 3592 0 0 0 0 C7 (1.0Fecosterol(CYTO)+1.0ATP(CYTO)+1.0H2O(CYTO)=>1.0Fecosterol(EXTR)+1.0Orthophosphate(CYTO)+1.0ADP(CYTO)), encoded by DNF3_KLULA_DRS2_KLLA0E01651g or DRS2_KLULA_KLLA0A04015g or NEO1_KLULA_ALA2_KLLA0C08393g or SPF1_KLULA_KLLA0E22265g or YPK9_KLULA_KLLA0B08217g.
- C15816 3-Keto-4-methylzymosterol [cytoplasmic] + C00002 ATP [cytoplasmic] + C00001 H2O [cytoplasmic] → C15816 3-Keto-4-methylzymosterol [extracellular] + C00009 Orthophosphate [cytoplasmic] + C00008 ADP [cytoplasmic]. T02790 3561 0 0 0 0 C7 (1.03-Keto-4-methylzymosterol(CYTO)+1.0ATP(CYTO)+1.0H2O(CYTO)=>1.03-Keto-4-methylzymosterol(EXTR)+1.0Orthophosphate(CYTO)+1.0ADP(CYTO)), encoded by DNF3_KLULA_DRS2_KLLA0E01651g or DRS2_KLULA_KLLA0A04015g or NEO1_KLULA_ALA2_KLLA0C08393g or SPF1_KLULA_KLLA0E22265g or YPK9_KLULA_KLLA0B08217g.
- C00376 Retinal [cytoplasmic] + C00002 ATP [cytoplasmic] + C00001 H2O [cytoplasmic] → C00376 Retinal [extracellular] + C00009 Orthophosphate [cytoplasmic] + C00008 ADP [cytoplasmic]. T02790 366 0 0 0 0 C7 (1.0Retinal(CYTO)+1.0ATP(CYTO)+1.0H2O(CYTO)=>1.0Retinal(EXTR)+1.0Orthophosphate(CYTO)+1.0ADP(CYTO)), encoded by DNF3_KLULA_DRS2_KLLA0E01651g or DRS2_KLULA_KLLA0A04015g or NEO1_KLULA_ALA2_KLLA0C08393g or SPF1_KLULA_KLLA0E22265g or YPK9_KLULA_KLLA0B08217g.
- C00002 ATP [cytoplasmic] + C04051 5-Amino-4-imidazolecarboxyamide [cytoplasmic] + C00001 H2O [cytoplasmic] → C00009 Orthophosphate [cytoplasmic] + C00008 ADP [cytoplasmic] + C04051 5-Amino-4-imidazolecarboxyamide [extracellular]. T02631 350 0 0 0 0 C7 (1.0ATP(CYTO)+1.05-Amino-4-imidazolecarboxyamide(CYTO)+1.0H2O(CYTO)=>1.0Orthophosphate(CYTO)+1.0ADP(CYTO)+1.05-Amino-4-imidazolecarboxyamide(EXTR)), encoded by KLLA0D03476g or KLLA0D04059g or KLLA0F21692g or MDL2_KLULA_KLLA0D00748g or STE6_KLULA_KLLA0B14256g or YBT1_KLULA_KLLA0E00529g or YCF1_KLULA_KLLA0F20075g.
- C04230 1-Acyl-sn-glycero-3-phosphocholine [cytoplasmic] + C00002 ATP [cytoplasmic] + C00001 H2O [cytoplasmic] → C04230 1-Acyl-sn-glycero-3-phosphocholine [extracellular] + C00009 Orthophosphate [cytoplasmic] + C00008 ADP [cytoplasmic]. T02790 1021 0 0 0 0 C7 (1.01-Acyl-sn-glycero-3-phosphocholine(CYTO)+1.0ATP(CYTO)+1.0H2O(CYTO)=>1.01-Acyl-sn-glycero-3-phosphocholine(EXTR)+1.0Orthophosphate(CYTO)+1.0ADP(CYTO)), encoded by DNF3_KLULA_DRS2_KLLA0E01651g or DRS2_KLULA_KLLA0A04015g or NEO1_KLULA_ALA2_KLLA0C08393g or SPF1_KLULA_KLLA0E22265g or YPK9_KLULA_KLLA0B08217g.
- C02679_Dodecanoic acid_C12H24O2 [cytoplasmic] + C00002 ATP [cytoplasmic] + C00001 H2O [cytoplasmic] → C02679_Dodecanoic acid_C12H24O2 [extracellular] + C00009 Orthophosphate [cytoplasmic] + C00008 ADP [cytoplasmic]. T02790 1149 0 0 0 0 C7 (1.0Dodecanoicacid(CYTO)+1.0ATP(CYTO)+1.0H2O(CYTO)=>1.0Dodecanoicacid(EXTR)+1.0Orthophosphate(CYTO)+1.0ADP(CYTO)), encoded by DNF3_KLULA_DRS2_KLLA0E01651g or DRS2_KLULA_KLLA0A04015g or NEO1_KLULA_ALA2_KLLA0C08393g or SPF1_KLULA_KLLA0E22265g or YPK9_KLULA_KLLA0B08217g.
- C02679_Dodecanoic acid_C12H24O2 [extracellular] ⇌ C02679_Dodecanoic acid_C12H24O2 [cytoplasmic]. T00821 448 C7 (1.0Dodecanoicacid(EXTR)<=>1.0Dodecanoicacid(CYTO)), encoded by GRP78_KLLA0D09559g or KLLA0E01167g or KLLA0E15423g.
- C08276_3-(Methylthio)propionic acid_C4H8O2S [cytoplasmic] + C00002 ATP [cytoplasmic] + C00001 H2O [cytoplasmic] → C08276_3-(Methylthio)propionic acid_C4H8O2S [extracellular] + C00009 Orthophosphate [cytoplasmic] + C00008 ADP [cytoplasmic]. T02790 3832 0 0 0 0 C7 (1.03-(Methylthio)propionicacid(CYTO)+1.0ATP(CYTO)+1.0H2O(CYTO)=>1.03-(Methylthio)propionicacid(EXTR)+1.0Orthophosphate(CYTO)+1.0ADP(CYTO)), encoded by DNF3_KLULA_DRS2_KLLA0E01651g or DRS2_KLULA_KLLA0A04015g or NEO1_KLULA_ALA2_KLLA0C08393g or SPF1_KLULA_KLLA0E22265g or YPK9_KLULA_KLLA0B08217g.
- C06424_Tetradecanoic acid_C14H28O2 [cytoplasmic] + C00002 ATP [cytoplasmic] + C00001 H2O [cytoplasmic] → C06424_Tetradecanoic acid_C14H28O2 [extracellular] + C00009 Orthophosphate [cytoplasmic] + C00008 ADP [cytoplasmic]. T02790 1104 0 0 0 0 C7 (1.0Tetradecanoicacid(CYTO)+1.0ATP(CYTO)+1.0H2O(CYTO)=>1.0Tetradecanoicacid(EXTR)+1.0Orthophosphate(CYTO)+1.0ADP(CYTO)), encoded by DNF3_KLULA_DRS2_KLLA0E01651g or DRS2_KLULA_KLLA0A04015g or NEO1_KLULA_ALA2_KLLA0C08393g or SPF1_KLULA_KLLA0E22265g or YPK9_KLULA_KLLA0B08217g.
- C05130 Imidazole-4-acetaldehyde [cytoplasmic] + C00002 ATP [cytoplasmic] + C00001 H2O [cytoplasmic] → C05130 Imidazole-4-acetaldehyde [extracellular] + C00009 Orthophosphate [cytoplasmic] + C00008 ADP [cytoplasmic]. T02631 207 0 0 0 0 C7 (1.0Imidazole-4-acetaldehyde(CYTO)+1.0ATP(CYTO)+1.0H2O(CYTO)=>1.0Imidazole-4-acetaldehyde(EXTR)+1.0Orthophosphate(CYTO)+1.0ADP(CYTO)), encoded by KLLA0D03476g or KLLA0D04059g or KLLA0F21692g or MDL2_KLULA_KLLA0D00748g or STE6_KLULA_KLLA0B14256g or YBT1_KLULA_KLLA0E00529g or YCF1_KLULA_KLLA0F20075g.
- C05827_Methylimidazole acetaldehyde_C6H8N2O [cytoplasmic] + C00002 ATP [cytoplasmic] + C00001 H2O [cytoplasmic] → C05827_Methylimidazole acetaldehyde_C6H8N2O [extracellular] + C00009 Orthophosphate [cytoplasmic] + C00008 ADP [cytoplasmic]. T02631 229 0 0 0 0 C7 (1.0Methylimidazoleacetaldehyde(CYTO)+1.0ATP(CYTO)+1.0H2O(CYTO)=>1.0Methylimidazoleacetaldehyde(EXTR)+1.0Orthophosphate(CYTO)+1.0ADP(CYTO)), encoded by KLLA0D03476g or KLLA0D04059g or KLLA0F21692g or MDL2_KLULA_KLLA0D00748g or STE6_KLULA_KLLA0B14256g or YBT1_KLULA_KLLA0E00529g or YCF1_KLULA_KLLA0F20075g.
- C00002 ATP [cytoplasmic] + C00152 L-Asparagine [cytoplasmic] + C00001 H2O [cytoplasmic] → C00009 Orthophosphate [cytoplasmic] + C00008 ADP [cytoplasmic] + C00152 L-Asparagine [extracellular]. T02578 0 0 459 0 0 C7 (1.0ATP(CYTO)+1.0L-Asparagine(CYTO)+1.0H2O(CYTO)=>1.0Orthophosphate(CYTO)+1.0ADP(CYTO)+1.0L-Asparagine(EXTR)), encoded by KLLA0D04554g or KLLA0F21692g.
- C00152 L-Asparagine [extracellular] ⇌ C00152 L-Asparagine [cytoplasmic]. T00752 2 C7 (1.0L-Asparagine(EXTR)<=>1.0L-Asparagine(CYTO)), encoded by KLLA0A04631g or KLLA0A10439g or KLLA0C00220g or KLLA0C18931g or KLLA0C19272g or KLLA0D19941g or KLLA0D19945g or KLLA0E09879g or KLLA0F13684g or KLLA0F17776g.
- C00002 ATP [cytoplasmic] + C00152 L-Asparagine [extracellular] + C00001 H2O [cytoplasmic] → C00009 Orthophosphate [cytoplasmic] + C00008 ADP [cytoplasmic] + C00152 L-Asparagine [cytoplasmic]. T02699 0 0 459 0 0 C7 (1.0ATP(CYTO)+1.0L-Asparagine(EXTR)+1.0H2O(CYTO)=>1.0Orthophosphate(CYTO)+1.0ADP(CYTO)+1.0L-Asparagine(CYTO)), encoded by KLLA0D03476g.
- C01771 2-Butenoate [cytoplasmic] + C00002 ATP [cytoplasmic] + C00001 H2O [cytoplasmic] → C01771 2-Butenoate [extracellular] + C00009 Orthophosphate [cytoplasmic] + C00008 ADP [cytoplasmic]. T02790 3511 0 0 0 0 C7 (1.02-Butenoate(CYTO)+1.0ATP(CYTO)+1.0H2O(CYTO)=>1.02-Butenoate(EXTR)+1.0Orthophosphate(CYTO)+1.0ADP(CYTO)), encoded by DNF3_KLULA_DRS2_KLLA0E01651g or DRS2_KLULA_KLLA0A04015g or NEO1_KLULA_ALA2_KLLA0C08393g or SPF1_KLULA_KLLA0E22265g or YPK9_KLULA_KLLA0B08217g.
- C01929 L-Histidinal [cytoplasmic] + C00002 ATP [cytoplasmic] + C00001 H2O [cytoplasmic] → C01929 L-Histidinal [extracellular] + C00009 Orthophosphate [cytoplasmic] + C00008 ADP [cytoplasmic]. T02631 292 0 0 0 0 C7 (1.0L-Histidinal(CYTO)+1.0ATP(CYTO)+1.0H2O(CYTO)=>1.0L-Histidinal(EXTR)+1.0Orthophosphate(CYTO)+1.0ADP(CYTO)), encoded by KLLA0D03476g or KLLA0D04059g or KLLA0F21692g or MDL2_KLULA_KLLA0D00748g or STE6_KLULA_KLLA0B14256g or YBT1_KLULA_KLLA0E00529g or YCF1_KLULA_KLLA0F20075g.
- C02835 Imidazole-4-acetate [cytoplasmic] + C00002 ATP [cytoplasmic] + C00001 H2O [cytoplasmic] → C02835 Imidazole-4-acetate [extracellular] + C00009 Orthophosphate [cytoplasmic] + C00008 ADP [cytoplasmic]. T02631 281 0 0 0 0 C7 (1.0Imidazole-4-acetate(CYTO)+1.0ATP(CYTO)+1.0H2O(CYTO)=>1.0Imidazole-4-acetate(EXTR)+1.0Orthophosphate(CYTO)+1.0ADP(CYTO)), encoded by KLLA0D03476g or KLLA0D04059g or KLLA0F21692g or MDL2_KLULA_KLLA0D00748g or STE6_KLULA_KLLA0B14256g or YBT1_KLULA_KLLA0E00529g or YCF1_KLULA_KLLA0F20075g.
- C00002 ATP [cytoplasmic] + C00001 H2O [cytoplasmic] + C05744 Acetoacetyl-[acp] [cytoplasmic] → C00009 Orthophosphate [cytoplasmic] + C00008 ADP [cytoplasmic] + C05744 Acetoacetyl-[acp] [extracellular]. T02494 0 0 81 0 0 C7 (1.0ATP(CYTO)+1.0H2O(CYTO)+1.0Acetoacetyl-[acp](CYTO)=>1.0Orthophosphate(CYTO)+1.0ADP(CYTO)+1.0Acetoacetyl-[acp](EXTR)), encoded by ATP18_KLULA_KLLA0B04400g or COX7_KLULA_KLLA0B08712g or KLLA0A05841g or KLLA0B03091g or KLLA0B05786g or KLLA0B11187g or KLLA0C09823g or KLLA0C11957g or KLLA0C15587g or KLLA0D08536g or KLLA0E01145g or KLLA0E02025g or KLLA0E11705g or KLLA0E19823g or KLLA0E24553g or KLLA0F02057g or KLLA0F26829g or SDH4_KLULA_KLLA0D18117g or TIM18_KLULA_KLLA0F25080g.
- C00191 D-Glucuronate [cytoplasmic] ⇌ C00191 D-Glucuronate [extracellular]. T00016 2827 C9 (1.0D-Glucuronate(CYTO)<=>1.0D-Glucuronate(EXTR)), encoded by GRP78_KLLA0D09559g or KLLA0E15423g.
- C02225 2-Methylcitrate [mitochondrial] ⇌ C02225 2-Methylcitrate [cytoplasmic]. T00016 4590 C4 (1.02-Methylcitrate(MITO)<=>1.02-Methylcitrate(CYTO)), encoded by KLLA0E15423g.
- C04302 N-(5-Phospho-D-ribosyl)anthranilate [cytoplasmic] ⇌ C04302 N-(5-Phospho-D-ribosyl)anthranilate [extracellular]. T00016 1848 C9 (1.0N-(5-Phospho-D-ribosyl)anthranilate(CYTO)<=>1.0N-(5-Phospho-D-ribosyl)anthranilate(EXTR)), encoded by GRP78_KLLA0D09559g or KLLA0E15423g.
- C05947 L-erythro-4-Hydroxyglutamate [mitochondrial] → C05947 L-erythro-4-Hydroxyglutamate [cytoplasmic]. T00120 292 C4 (1.0L-erythro-4-Hydroxyglutamate(MITO)=>1.0L-erythro-4-Hydroxyglutamate(CYTO)), encoded by KLLA0F15325g.
- C05662 Homoisocitrate [mitochondrial] → C05662 Homoisocitrate [cytoplasmic]. T00120 2897 C4 (1.0Homoisocitrate(MITO)=>1.0Homoisocitrate(CYTO)), encoded by KLLA0F15325g.
- C03771 5-Guanidino-2-oxopentanoate [extracellular] → C03771 5-Guanidino-2-oxopentanoate [cytoplasmic]. T00016 2038 C9 (1.05-Guanidino-2-oxopentanoate(EXTR)=>1.05-Guanidino-2-oxopentanoate(CYTO)), encoded by GRP78_KLLA0D09559g or KLLA0E15423g.
- C00166 Phenylpyruvate [cytoplasmic] ⇌ C00166 Phenylpyruvate [extracellular]. T00016 2040 C9 (1.0Phenylpyruvate(CYTO)<=>1.0Phenylpyruvate(EXTR)), encoded by GRP78_KLLA0D09559g or KLLA0E15423g.
- C01179 3-(4-Hydroxyphenyl)pyruvate [cytoplasmic] ⇌ C01179 3-(4-Hydroxyphenyl)pyruvate [extracellular]. T00016 2051 C9 (1.03-(4-Hydroxyphenyl)pyruvate(CYTO)<=>1.03-(4-Hydroxyphenyl)pyruvate(EXTR)), encoded by GRP78_KLLA0D09559g or KLLA0E15423g.
- C00072 Ascorbate [cytoplasmic] ⇌ C00072 Ascorbate [extracellular]. T00016 2255 C9 (1.0Ascorbate(CYTO)<=>1.0Ascorbate(EXTR)), encoded by GRP78_KLLA0D09559g or KLLA0E15423g.
- C01110_5-Amino-2-oxopentanoic acid_C5H9NO3 [cytoplasmic] ⇌ C01110_5-Amino-2-oxopentanoic acid_C5H9NO3 [extracellular]. T00016 2088 C9 (1.05-Amino-2-oxopentanoicacid(CYTO)<=>1.05-Amino-2-oxopentanoicacid(EXTR)), encoded by GRP78_KLLA0D09559g or KLLA0E15423g.
- C00124 D-Galactose [extracellular] ⇌ C00124 D-Galactose [cytoplasmic]. T00138 9 C7 (1.0D-Galactose(EXTR)<=>1.0D-Galactose(CYTO)), encoded by FRT1_KLLA0E09021g or HGT1_KLLA0A11110g or KLLA0A03223g or KLLA0B00264g or KLLA0C12309g or KLLA0D00253g or KLLA0D00374g or KLLA0D05379g or KLLA0D19953g or KLLA0E00287g or KLLA0E01783g or KLLA0E03037g or KLLA0E06755g or KLLA0E14653g or KLLA0E20945g or KLLA0E25015g or KLLA0F05181g or KLLA0F06853g or KLLA0F26246g or LAC12_KLLA0B14861g or RAG1_KLLA0D13310g.
- C00137 myo-Inositol [extracellular] ⇌ C00137 myo-Inositol [cytoplasmic]. T00136 C7 (1.0myo-Inositol(EXTR)<=>1.0myo-Inositol(CYTO)), encoded by KLLA0D00374g or KLLA0E14653g or KLLA0E25015g or LAC12_KLLA0B14861g.
- C00966 2-Dehydropantoate [extracellular] → C00966 2-Dehydropantoate [cytoplasmic]. T00016 2291 C9 (1.02-Dehydropantoate(EXTR)=>1.02-Dehydropantoate(CYTO)), encoded by GRP78_KLLA0D09559g or KLLA0E15423g.
- C00266 Glycolaldehyde [extracellular] ⇌ C00266 Glycolaldehyde [cytoplasmic]. T Glycolaldehyde C7 (1.0Glycolaldehyde(EXTR)<=>1.0Glycolaldehyde(CYTO)), no gene assigned.
- C05125_2-(alpha-Hydroxyethyl)thiamine diphosphate_C14H23N4O8P2S [mitochondrial] → C05125_2-(alpha-Hydroxyethyl)thiamine diphosphate_C14H23N4O8P2S [cytoplasmic]. T00120 2474 C4 (1.02-(alpha-Hydroxyethyl)thiaminediphosphate(MITO)=>1.02-(alpha-Hydroxyethyl)thiaminediphosphate(CYTO)), encoded by KLLA0F15325g.
- C03021_Protein asparagine_C5H7N3O3R2 [cytoplasmic] ⇌ C03021_Protein asparagine_C5H7N3O3R2 [endoplasmic_reticulum]. T PA C8 (1.0Proteinasparagine(CYTO)<=>1.0Proteinasparagine(E.R.)), no gene assigned.
- C00068_Thiamin diphosphate_C12H19N4O7P2S [mitochondrial] → C00068_Thiamin diphosphate_C12H19N4O7P2S [cytoplasmic]. T00120 2475 C4 (1.0Thiamindiphosphate(MITO)=>1.0Thiamindiphosphate(CYTO)), encoded by KLLA0F15325g.
- C00416 Phosphatidate [mitochondrial] ⇌ C00416 Phosphatidate [cytoplasmic]. T Phosphatidate C4 (1.0Phosphatidate(CYTO)<=>1.0Phosphatidate(MITO)), no gene assigned.
- C00459 dTTP [extracellular] + C00364 dTMP [cytoplasmic] ⇌ C00459 dTTP [cytoplasmic] + C00364 dTMP [extracellular]. T01189 C9 (1.0dTTP(EXTR)+1.0dTMP(CYTO)<=>1.0dTTP(CYTO)+1.0dTMP(EXTR)), encoded by KLLA0B12826g or KLLA0E02817g or KLLA0E09703g or KLLA0F04697g.
- C00459 dTTP [extracellular] + C00363 dTDP [cytoplasmic] ⇌ C00459 dTTP [cytoplasmic] + C00363 dTDP [extracellular]. T01188 C9 (1.0dTTP(EXTR)+1.0dTDP(CYTO)<=>1.0dTTP(CYTO)+1.0dTDP(EXTR)), encoded by KLLA0B12826g or KLLA0E02817g or KLLA0E09703g or KLLA0F04697g.
- C00459 dTTP [cytoplasmic] + C00363 dTDP [mitochondrial] ⇌ C00459 dTTP [mitochondrial] + C00363 dTDP [cytoplasmic]. T01188 C4 (1.0dTTP(CYTO)+1.0dTDP(MITO)<=>1.0dTTP(MITO)+1.0dTDP(CYTO)), encoded by KLLA0B12826g or KLLA0D14036g or KLLA0E02817g or KLLA0E09703g or KLLA0F04697g.
- C00007 Oxygen [extracellular] ⇌ C00007 Oxygen [cytoplasmic]. T O2 C7 (O2(EXTR)<=>O2(CYTO)), no gene assigned.
- C00007 Oxygen [cytoplasmic] ⇌ C00007 Oxygen [mitochondrial]. T O2 C4 (O2(CYTO)<=>O2(MITO)), no gene assigned.
- C00136 Butanoyl-CoA [cytoplasmic] ⇌ C00136 Butanoyl-CoA [mitochondrial]. T butanoyl-coa C4 (1.0Butanoyl-coa(CYTO)<=>1.0Butanoyl-coa(MITO)), no gene assigned.
- G00009 [cytoplasmic] ⇌ G00009 [endoplasmic_reticulum]. T G00009 C8 (1.0G00009(CYTO)<=>1.0G00009(E.R.)), no gene assigned.
- G00006 [cytoplasmic] ⇌ G00006 [endoplasmic_reticulum]. T G00006 C8 (1.0G00006(CYTO)<=>1.0G00006(E.R.)), no gene assigned.
- G10617_Dolichyl phosphate D-mannose [cytoplasmic] ⇌ G10617_Dolichyl phosphate D-mannose [endoplasmic_reticulum]. T DPDM C8 (1.0DolichylphosphateD-mannose(CYTO)<=>1.0DolichylphosphateD-mannose(E.R.)), no gene assigned.
- C00081 ITP [cytoplasmic] + C00104 IDP [mitochondrial] ⇌ C00081 ITP [mitochondrial] + C00104 IDP [cytoplasmic]. T01306 C4 (1.0ITP(CYTO)+1.0IDP(MITO)<=>1.0ITP(MITO)+1.0IDP(CYTO)), encoded by KLLA0D04950g or KLLA0D07073g.
- C00099 beta-Alanine [extracellular] → C00099 beta-Alanine [cytoplasmic]. T00129 18 C7 (1.0beta-Alanine(EXTR)=>1.0beta-Alanine(CYTO)), encoded by KLLA0A03883g or KLLA0A10681g or KLLA0C13233g or KLLA0C15961g or KLLA0E21759g or KLLA0F19448g.
- C01530_Octadecanoic acid_C18H36O2 [cytoplasmic] ⇌ C01530_Octadecanoic acid_C18H36O2 [extracellular]. T00016 1423 C9 (1.0Octadecanoicacid(CYTO)<=>1.0Octadecanoicacid(EXTR)), encoded by GRP78_KLLA0D09559g.
- C01595 Linoleate [mitochondrial] → C01595 Linoleate [cytoplasmic]. T00120 836 C4 (1.0Linoleate(MITO)=>1.0Linoleate(CYTO)), encoded by KLLA0F15325g.
- C01595 Linoleate [cytoplasmic] ⇌ C01595 Linoleate [mitochondrial]. T00821 72 C4 (1.0Linoleate(CYTO)<=>1.0Linoleate(MITO)), encoded by KLLA0E15423g.
- C00033 Acetate [mitochondrial] → C00033 Acetate [cytoplasmic]. T00120 2276 C4 (1.0Acetate(MITO)=>1.0Acetate(CYTO)), encoded by KLLA0F15325g.
- C00033 Acetate [extracellular] ⇌ C00033 Acetate [cytoplasmic]. T02384 C9 (1.0Acetate(EXTR)<=>1.0Acetate(CYTO)), encoded by GRP78_KLLA0D09559g or KLLA0A00242g or KLLA0E01167g or KLLA0E02905g or KLLA0E02927g or KLLA0E11881g or KLLA0E15423g.
- C00033 Acetate [cytoplasmic] ⇌ C00033 Acetate [mitochondrial]. T02384 C4 (1.0Acetate(CYTO)<=>1.0Acetate(MITO)), encoded by KLLA0E15423g.
- C00096 GDP-mannose [extracellular] + C00144 GMP [cytoplasmic] ⇌ C00096 GDP-mannose [cytoplasmic] + C00144 GMP [extracellular]. T02217 C7 (1.0GDP-mannose(EXTR)+1.0GMP(CYTO)<=>1.0GDP-mannose(CYTO)+1.0GMP(EXTR)), encoded by KLLA0A01364g.
- C00144 GMP [extracellular] ⇌ C00144 GMP [cytoplasmic]. T01918 87 C7 (1.0GMP(EXTR)<=>1.0GMP(CYTO)), encoded by KLLA0F15862g.
- C00320 Thiosulfate [cytoplasmic] ⇌ C00320 Thiosulfate [extracellular]. T00016 4798 C9 (1.0Thiosulfate(CYTO)<=>1.0Thiosulfate(EXTR)), encoded by GRP78_KLLA0D09559g.
- C05684 Selenite [cytoplasmic] ⇌ C05684 Selenite [extracellular]. T00016 4760 C9 (1.0Selenite(CYTO)<=>1.0Selenite(EXTR)), encoded by GRP78_KLLA0D09559g.
- C00257_D-Gluconic acid_C6H12O7 [cytoplasmic] ⇌ C00257_D-Gluconic acid_C6H12O7 [extracellular]. T00016 2683 C9 (1.0D-Gluconicacid(CYTO)<=>1.0D-Gluconicacid(EXTR)), encoded by GRP78_KLLA0D09559g or KLLA0E15423g.
- C00022 Pyruvate [cytoplasmic] ⇌ C00022 Pyruvate [extracellular]. T00016 2074 C9 (1.0Pyruvate(CYTO)<=>1.0Pyruvate(EXTR)), encoded by GRP78_KLLA0D09559g or KLLA0E15423g.
- C00123 L-Leucine [cytoplasmic] ⇌ C00123 L-Leucine [extracellular]. T00582 C7 (1.0L-Leucine(CYTO)<=>1.0L-Leucine(EXTR)), encoded by KLLA0C01188g.
- C00388 Histamine [cytoplasmic] → C00388 Histamine [extracellular]. T00129 20 C7 (1.0Histamine(CYTO)=>1.0Histamine(EXTR)), encoded by KLLA0A03883g or KLLA0A10681g or KLLA0C13233g or KLLA0C15961g or KLLA0E21759g or KLLA0F19448g.

Subsystem: Transporters pathway